IRF4: innate immunity interactions
Curated in InnateDB. Organism: Homo sapiens.

- IRF4 physically associates with MYD88 (physical association). coimmunoprecipitation, epithelial cell, embryonic kidney cell line, PMID 16236719
- IRF4 physically associates with MYD88 (physical association). fluorescent resonance energy transfer, epithelial cell, embryonic kidney cell line, PMID 16236719
- IRF4 physically associates with MYD88 (physical association). unspecified method, epithelial cell, embryonic kidney cell line, PMID 16236719
- NFATC2 physically associates with IRF4 (physical association). coimmunoprecipitation, epithelial cell, embryonic kidney cell line, PMID 11956291